Curated chemical-gene interactions, Comparative Toxicogenomics Database
Organism: organism not stated

The compound results in decreased susceptibility to protein:
- NTS (PMID 12064480)

Interactions in context:
- the compound inhibits the reaction [NTS protein results in increased phosphorylation of PPP1R1B protein] (PMID 12064480)
- the compound binds to and results in decreased activity of NTSR1 protein (PMID 12064480)
- the compound binds to and results in decreased activity of NTSR2 protein (PMID 12064480)

Compound: SR 142948 (MeSH C114947)
